Organism: Homo sapiens
Source: Adhesome, flag

Members (154):
1. ABL1, ACTB, ACTN1, AGAP2, AJUBA, ARHGAP24, ARHGAP26, ARHGAP35, ARHGEF6, ARHGEF7, ASAP1, ASAP2, ASAP3, BCAR1, CALR, CASS4, CAV1, CD151, CFL1, CORO1B, CORO2A, CRK, CRKL, CSK, CTTN, DEFA6, DLC1, DNM2, DOCK1, ELMO1, ENAH, EZR, FBLIM1, FERMT1, FERMT2, FERMT3, FHL2, FLNA, GAB1, GIT1, GIT2, GRB2, GRB7, HAX1, ILK, INPP5D, INPPL1, ITGA1, ITGA10, ITGA11
2. ITGA2, ITGA3, ITGA4, ITGA5, ITGA6, ITGA8, ITGA9, ITGAD, ITGAE, ITGAL, ITGAM, ITGAV, ITGAX, ITGB1, ITGB1BP1, ITGB2, ITGB3, ITGB3BP, ITGB4, ITGB5, ITGB6, ITGB7, ITGB8, KEAP1, KTN1, LASP1, LDB3, LIMS1, LIMS2, LPP, LPXN, LRP1, MACF1, MSN, MYH9, NCK2, NDEL1, NEDD9, NEXN, NF2, NRP1, NRP2, NUDT16L1, OSTF1, PAK1, PALLD, PARVA, PARVB, PDE4D, PDPK1
3. PEAK1, PKD1, PLCG1, PPFIA1, PPM1F, PPM1M, PPP2CA, PRKCA, PRKCD, PRKCE, PRKCQ, PRKD1, PRNP, PTK2, PTK2B, PTPN11, PTPN12, PTPN6, PTPRA, PTPRF, PVR, PXN, Q4LE35, RACK1, RASA1, RAVER1, RDX, RHOU, SDC2, SDC4, SDCBP, SH2B1, SH3KBP1, SLC3A2, SMPX, SORBS2, SORBS3, SPTLC1, SRC, STARD13, STAT3, SVIL, SYNM, TES, TGFB1I1, TLN1, TNS1, TNS2, TRIP6, TRPM7
4. VASP, VCL, ZFYVE21, ZYX

Category: intrinsic